Organism: Mycobacterium tuberculosis (strain CDC 1551 / Oshkosh)

Member: Pyridoxal 5'-phosphate synthase subunit PdxS, gene pdxS (MT2681), UniProt P9WII8, EC 4.3.3.6
  aldehydo-D-ribose 5-phosphate + D-glyceraldehyde 3-phosphate + L-glutamine = pyridoxal 5'-phosphate + L-glutamate + phosphate + 3 H2O + H(+) [RHEA:31507]
  Function: Catalyzes the formation of pyridoxal 5'-phosphate from ribose 5-phosphate (RBP), glyceraldehyde 3-phosphate (G3P) and ammonia. The ammonia is provided by the PdxT subunit. Can also use ribulose 5-phosphate and dihydroxyacetone phosphate as substrates, resulting from enzyme-catalyzed isomerization of RBP and G3P, respectively.
  Evidence for the pathway: by sequence model
Member: Pyridoxal 5'-phosphate synthase subunit PdxT, gene pdxT (MT2679), UniProt P9WII6, EC 4.3.3.6, 3.5.1.2
  aldehydo-D-ribose 5-phosphate + D-glyceraldehyde 3-phosphate + L-glutamine = pyridoxal 5'-phosphate + L-glutamate + phosphate + 3 H2O + H(+) [RHEA:31507]
  L-glutamine + H2O = L-glutamate + NH4(+) [RHEA:15889]
  Evidence for the pathway: by sequence model

Pathway: pyridoxal 5'-phosphate biosynthesis (cofactor biosynthesis) in Mycobacterium tuberculosis (strain CDC 1551 / Oshkosh).
